Relations of Homo sapiens cis-dodec-3-enoyl-CoA(4-) in HumanCyc, through Pathway Commons
These relations were computed from reaction records, so a cited paper may support only one of the underlying steps.

cis-dodec-3-enoyl-CoA(4-) is used to produce trans-dodec-2-enoyl-CoA(4-) [PMID 2303409, 10419495, 15351645].